BIK: pathway-derived functional interactions
Reactome functional interaction network. Organism: Homo sapiens.

- BIK is functionally linked, without direction, to [same complex, same reaction] BCL2L1.
- BIK is functionally linked, without direction, to [same complex, shared input] BCL2.
- BIK is functionally linked, without direction, to [shared input] APAF1.